regulator of Ty1 transposition protein 103
KEGG ortholog K15559
Symbol: RTT103

[Functional classification]
KEGG Orthology (KO) > Brite Hierarchies > Protein families: genetic information processing > Transcription machinery
Transcription machinery > Eukaryotic type > RNA polymerase II system > Other transcription-related factors > Transcription termination factor

[Genes in model organisms]
Homo sapiens (human): RPRD1A, RPRD1B
Mus musculus (house mouse): Rprd1a, Rprd1b
Drosophila melanogaster (fruit fly): CG9018
Caenorhabditis elegans (nematode): cids-1
Saccharomyces cerevisiae (budding yeast): RTT103
Arabidopsis thaliana (thale cress): AT3G26990, AT5G10060, AT5G65180
Rattus norvegicus (rat): Rprd1a, Rprd1b
Danio rerio (zebrafish): rprd1b
Schizosaccharomyces pombe (fission yeast): rhn1
Oryza sativa japonica (Japanese rice): 112937619, 4327230, 4337145, 4349670, 4351389

[References]
Kim M et al. The yeast Rat1 exonuclease promotes transcription termination by RNA polymerase II. Nature 432:517-22 (2004) doi:10.1038/nature03041
